Curated chemical-gene interactions, Comparative Toxicogenomics Database
Organism: Mus musculus

Effects on cell and tissue processes:
- [Diquat affects carbohydrate metabolic process] which results in decreased abundance of the compound, in Kidney (PMID 36851058)

Compound: melezitose (MeSH C005190)
